A compound

## Properties
Formula: C33H45NO12
Exact mass: 647.2942
Mol weight: 647.71

Name of this compound: Beiwutine
KEGG compound C08663

## Cross-references
CAS: 76918-93-9
PubChem: 10856
KNApSAcK: C00001619
NIKKAJI: J148.906B
